A human gene variant entry

Variations:
  mutations; OmimVar: 603601

Networks:
  Regulation of kinetochore-microtubule interactions (nt06515)

Diseases:
  Oculoskeletodental syndrome (H02595)

This variant is PIK3C2A mutation.
KEGG variant 5286v1, Homo sapiens
Type: Loss of function
Gene: PIK3C2A  phosphatidylinositol 4-phosphate 3-kinase C2 domain-containing subunit alpha isoform 1

References:
  Tiosano D et al. Mutations in PIK3C2A cause syndromic short stature, skeletal abnormalities, and cataracts associated with ciliary dysfunction. PLoS Genet 15:e1008088 (2019) doi:10.1371/journal.pgen.1008088
